glucosinolate biosynthesis from tetrahomomethionine

Organism: Arabidopsis thaliana
Source: AraCyc 15.0

Identifier: PWYQT-4473
Pathway class: Glucosinolate Biosynthesis
Linked pathways: 8-(methylthio)-2-oxooctanoate -> aliphatic glucosinolate biosynthesis, side chain elongation cycle
Evidence: experimental
References: PMID 19483696, 20303821, 18799661

Summary:
Glucosinolates are nitrogen and sulfur containing secondary metabolites found mainly in the order Capparales, which includes crop plants such as oilseed rape, and the model plant Arabidopsis of the Brassicaceae family. Glucosinolates play an important role in plant defense. They also give the typical sharp taste and odor to many members of the Brassicaceae family such as mustard.

Glucosinolates are derived from amino acids including methionine, phenylalanine and tyrosine, or tryptophan and are grouped into aliphatic, aromatic, and indolic glucosinolates, respectively. Most of our knowledge on glucosinolate metabolism came from studies in Arabidopsis. Arabidopsis accumulates over 30 different glucosinolates, of which the majority are aliphatic glucosinolates derived from chain elongated methionine (range from homomethionine to hexahomomethionine) (compare aliphatic glucosinolate biosynthesis, side chain elongation cycle). The profile of these glucosinolates varies a lot among Arabidopsis ecotypes, a result of allelic variation of the genes involved in glucosinolate biosynthesis.

The conversion of aldoxime to thiohydroximate in glucosinolate biosynthesis involves the incorporation of reduced sulfur. Cysteine was previously suggested to be the sulfur-donor. Recent evidence indicates, however, glutathione is more likely to be the sulfur-donating molecule [PMID 19483696].

Reactions in order:
1. L-tetrahomomethionine + 2 oxygen + 2 reduced [NADPH-hemoprotein reductase] => 3 H2O + CO2 + 2 oxidized [NADPH-hemoprotein reductase] + (E)-7-(methylthio)heptanaldoxime (EC 1.14.14; RXNQT-4311)
   enzyme: AT1G58260.1, encoded by AT1G58260.1; evidence: computational
   enzyme: CYP79F1 tetrahomomethionine monooxygenase, encoded by AT1G16410.1; Km L-tetrahomomethionine 194 µM; located in endoplasmic reticulum; evidence: experimental, PMID 12609033
   enzyme: AT1G79370.1, encoded by AT1G79370.1; evidence: computational
   enzyme: CYP79F2, encoded by AT1G16400.1; located in endoplasmic reticulum; evidence: computational
2. (E)-7-(methylthio)heptanaldoxime + oxygen + a reduced [NADPH-hemoprotein reductase] => 1-aci-nitro-7-(methylsulfanyl)heptane + H2O + an oxidized [NADPH-hemoprotein reductase] (RXN-11417)
   enzyme: CYP83A1 7-methylthioheptanaldoxime monooxygenase, encoded by AT4G13770.1; evidence: experimental, PMID 12970475
3. 1-aci-nitro-7-(methylsulfanyl)heptane + glutathione => (E)-1-(glutathione-S-yl)-7-(methylthio)-heptylhydroximate + H2O (RXN-11425; spontaneous)
4. (E)-1-(glutathione-S-yl)-7-(methylthio)-heptylhydroximate + H2O => (E)-1-(glycylcystein-S-yl)-7-(methylthio)-heptylhydroximate + L-glutamate (EC 3.4.19; RXN-11433)
   no enzyme is linked to this step in the database
5. (E)-1-(glycylcystein-S-yl)-7-(methylthio)-heptylhydroximate + H2O => 7-(methylthio)heptyl-thiohydroximate + L-seryl-glycine (EC 4.4.1; RXN-11441)
   enzyme: (E)-1-(glycylcystein-S-yl)-7-(methylthio)-heptylhydroximate C-S lyase, encoded by AT2G24850.1, AT4G28420.2, AT4G28410.1; evidence: computational
   enzyme: alkylthiohydroximate C-S lyase, encoded by AT2G20610.1; evidence: experimental, PMID 14871316
6. UDP-α-D-glucose + 7-(methylthio)heptyl-thiohydroximate => H+ + 6-(methylthio)hexyldesulfoglucosinolate + UDP (EC 2.4.1.195; RXNQT-4326)
   enzyme: UDP-glucose:thiohydroximate S-glucosyltransferase, encoded by AT1G24100.1; evidence: experimental, PMID 15584955
   enzyme: N-hydroxythioamide S-β-glucosyltransferase, encoded by UGT74F1 (AT2G43840.2); evidence: computational
7. 6-(methylthio)hexyldesulfoglucosinolate + 3'-phosphoadenylyl-sulfate => adenosine 3',5'-bisphosphate + H+ + 6-(methylthio)hexylglucosinolate (EC 2.8.2; RXNQT-4331)
   enzyme: 6-methylthiohexyldesulfoglucosinolate sulfotransferase, encoded by AtSOT18 (AT1G74090.1), AtSOT16 (AT1G74100.1), AtSOT17 (AT1G18590.1); evidence: experimental, PMID 16367753
8. 6-(methylthio)hexylglucosinolate + oxygen + NADPH + H+ => 6-methylsulfinylhexyl glucosinolate + H2O + NADP+ (EC 1.14.13; RXNQT-4336)
   enzyme: glucosinolate S-oxygenase, encoded by GS-OX4 (AT1G62570.1), GS-OX2 (AT1G62540.1); evidence: computational
   enzyme: monooxygenase, encoded by AT5G07800.1, AT1G63370.1, AT5G61290.1, AT1G12160.1, AT1G63390.1, AT1G62620.1, AT1G12130.1, AT1G62600.1; evidence: computational
   enzyme: 6-(methylthio)hexylglucosinolate S-oxygenase, encoded by AT1G62540.2; evidence: computational
   enzyme: 6-methylthiohexylglucosinolate S-oxygenase, encoded by GS-OX3 (AT1G62560.1), GS-OX1 (AT1G65860.1); evidence: experimental, PMID 18799661

Genes (27): CYP79C2, CYP79F1, CYP79C1, CYP79F2, CYP83A1, TAT3, AT4G28420, AT4G28410, SUR1, UGT74B1, UGT74F1, SOT18, SOT16, SOT17, FMO GS-OX4, AT5G07800, AT1G63370, AT5G61290, AT1G12160, AT1G63390, FMO GS-OX2, AT1G62620, AT1G12130, FMO GS-OX3, AT1G62600, FMO GS-OX1, GGT4
